EC 1.2.1.5, aldehyde dehydrogenase [NAD(P)+] (SABIO-RK enzyme)
Other names: aldehyde:NAD(P)+ oxidoreductase; aldehyde dehydrogenase [NAD(P)+]; ALDH
Class: Oxidoreductases > Acting on the aldehyde or oxo group of donors > With NAD(+) or NADP(+) as acceptor

Reactions measured:
- H2O + NADP+ + Acetaldehyde <-> H+ + NADPH + Acetate
- NAD+ + H2O + Acetaldehyde <-> NADH + H+ + Acetate
- NAD+ + H2O + L-Glutamate 5-semialdehyde <-> NADH + H+ + L-Glutamate
- H2O + NADP+ + Aldehyde <-> H+ + NADPH + Acid
- NAD+ + H2O + Benzaldehyde <-> NADH + H+ + Benzoate
- H2O + NADP+ + Benzaldehyde <-> H+ + NADPH + Benzoate
- NAD+ + H2O + 16-Hexadecanal <-> NADH + H+ + Palmitate
- NAD+ + H2O + all-trans-Retinal <-> NADH + H+ + Retinoate
- NAD+ + H2O + Phenylacetaldehyde <-> NADH + H+ + Phenylacetic acid
- H2O + NADP+ + Phenylacetaldehyde <-> H+ + NADPH + Phenylacetic acid
- NAD+ + H2O + Indole-3-acetaldehyde <-> NADH + H+ + Indole-3-acetate
- NAD+ + H2O + 4-Hydroxyphenylacetaldehyde <-> NADH + H+ + 4-Hydroxyphenylacetate
- H2O + NADP+ + 4-Hydroxyphenylacetaldehyde <-> H+ + NADPH + 4-Hydroxyphenylacetate
- NAD+ + H2O + 3,4-Dihydroxyphenylacetaldehyde <-> NADH + H+ + 3,4-Dihydroxyphenylacetate
- H2O + NADP+ + 3,4-Dihydroxyphenylacetaldehyde <-> H+ + NADPH + 3,4-Dihydroxyphenylacetate
- NAD+ + H2O + 3,4-Dihydroxymandelaldehyde <-> NADH + H+ + 3,4-Dihydroxymandelate
- H2O + NADP+ + 3,4-Dihydroxymandelaldehyde <-> H+ + NADPH + 3,4-Dihydroxymandelate
- NAD+ + H2O + 3-Methoxy-4-hydroxyphenylacetaldehyde <-> NADH + H+ + Homovanillate
- H2O + NADP+ + 3-Methoxy-4-hydroxyphenylacetaldehyde <-> H+ + NADPH + Homovanillate
- NAD+ + H2O + 3-Methoxy-4-hydroxyphenylglycolaldehyde <-> NADH + H+ + 3-Methoxy-4-hydroxymandelate
- H2O + NADP+ + 3-Methoxy-4-hydroxyphenylglycolaldehyde <-> H+ + NADPH + 3-Methoxy-4-hydroxymandelate
- NAD+ + H2O + Methylimidazole acetaldehyde <-> NADH + H+ + Methylimidazoleacetic acid
- NAD+ + H2O + Butanal <-> NADH + H+ + Butanoate
- NAD+ + H2O + 1-Octanal <-> NADH + H+ + Octanoate
- NAD+ + H2O + Decanal <-> NADH + H+ + Decanoate
- NAD+ + H2O + Hexanal <-> NADH + H+ + Hexanoate
- NAD+ + H2O + Heptanal <-> NADH + H+ + Heptanoate
- H2O + NADP+ + Propanal <-> H+ + NADPH + Propanoate
- NAD+ + H2O + 4-Methoxybenzaldehyde <-> NADH + H+ + 4-Methoxybenzoate
- NAD+ + H2O + p-Nitrobenzaldehyde <-> NADH + H+ + p-Nitrobenzoate
- NAD+ + H2O + trans-2-Hexenal <-> NADH + H+ + trans-2-Hexenoic acid
- H2O + NADP+ + Malondialdehyde <-> H+ + NADPH + 3-Oxopropanoate
- H2O + NADP+ + 4-Hydroxy-2-nonenal <-> H+ + NADPH + 4-Hydroxy-2-nonenoic acid
- H2O + NADP+ + Dodecanal <-> H+ + NADPH + Dodecanoate
- H2O + NADP+ + Decanal <-> H+ + NADPH + Decanoate
- H2O + NADP+ + Glyceraldehyde <-> H+ + NADPH + Glycerate
- H2O + NADP+ + Nonanal <-> H+ + NADPH + Nonanoate
- H2O + NADP+ + trans-2-Hexenal <-> H+ + NADPH + trans-2-Hexenoic acid
- H2O + NADP+ + trans-2-Octenal <-> H+ + NADPH + trans-2-Octenoic acid
- H2O + NADP+ + trans-2-Nonenal <-> H+ + NADPH + trans-2-Nonenoic acid
- H2O + NADP+ + 1-Octanal <-> H+ + NADPH + Octanoate
- H2O + NADP+ + Hexanal <-> H+ + NADPH + Hexanoate
- NAD+ + H2O + Propanal <-> NADH + H+ + Propanoate
- H2O + NADP+ + Pyridine-4-aldehyde <-> H+ + NADPH + Isonicotinic acid
- NAD+ + H2O + Aldophosphamide <-> NADH + H+ + 3-[Amino-[bis(2-chloroethyl)amino]phosphoryl]oxypropanoate
- H2O + NADP+ + Aldophosphamide <-> H+ + NADPH + 3-[Amino-[bis(2-chloroethyl)amino]phosphoryl]oxypropanoate
- NAD+ + H2O + Pyridine-4-aldehyde <-> NADH + H+ + Isonicotinic acid
- H2O + Propanal + 3-Acetylpyridine-adenine dinucleotide <-> H+ + Propanoate + Reduced 3-acetylpyridine-adenine dinucleotide
- H2O + Deamino-NAD+ + Propanal <-> H+ + Propanoate + Deamino-NADH
- NAD+ + H2O + Formaldehyde <-> NADH + H+ + Formate
- NAD+ + H2O + 2-Methylpropanal <-> NADH + H+ + Isobutanoate
- NAD+ + H2O + Glyceraldehyde <-> NADH + H+ + Glycerate
- NAD+ + H2O + Glutaral <-> NADH + H+ + 5-Oxopentanoate
- NAD+ + H2O + Glycolaldehyde <-> NADH + H+ + Glycolate
- NAD+ + H2O + m-Nitrobenzaldehyde <-> NADH + H+ + m-Nitrobenzoate
- NAD+ + H2O + 2,4-Dihydroxybenzaldehyde <-> NADH + H+ + 2,4-Dihydroxybenzoate
- NAD+ + H2O + Furfural <-> NADH + H+ + 2-Furoate